# Nuclear/nucleolar exosome complex, DIS3-RRP6 variant
Organism: Saccharomyces cerevisiae S288C
Complex Portal accession: CPX-599
Assembly: Heteroundecamer

3' to 5' exo- and endoribonuclease complex that is involved in RNA maturation and degradation which include the removal of unstable and aberrant transcripts and may also regulate the levels of specific transcripts in response to environmental factors. Restricted to processing linear and circular single-stranded RNAs only. RNAs with complex secondary structures, particularly at the 3' end of the molecule, may have to be unwound or pre-processed by co-factors prior to entering the complex. Although some RNAs may be targeted directly to the catalytic subunits, the majority of substrates enter the barrel-like structure of the exosome through a pore at the centre of the cap and are threaded through the central channel in a 3' to 5' orientation. The ribonuclease activity of the catalytic subunits facilitates the degradation process. Two different exosomes exist in yeast, one found in the nucleus and nucleolus (this complex), the other form is lacking the RRP6 subunit and is found in the cytosol (CPX-603). The nuclear/nucleolar RNA exosome is involved in a) proper maturation of most RNA species such as intron-removal from pre-mRNAs and tRNA precursors and rRNA, snRNA, snoRNA, lncRNA and enhancer RNA processing, especially the removal of their 3-prime ends, b) the elimination of RNA processing by-products and non-coding, cryptic transcripts, such as upstream antisense RNA species (uaRNA), enhancer RNAs (eRNAs), heterochromatin-forming repetitive elements (ribosomal DNA repeats and centromeres) and long non-coding RNAs, c) the elimination of mRNAs with processing defects and mRNAs that fail to undergo proper splicing or 3′ end formation and d) gene expression either by mRNA processing or coordination of intron retention leading to regulation of decay of otherwise intact mRNAs. Nuclear exosome activity therefore limits or excludes export of target RNAs to the cytoplasm. Possibly also involved in the degradation of mRNAs with defects in their co-transcriptional packaging into ribonucleoprotein particles (mRNPs), retention of aberrant transcripts on the chromatin and transcription termination or DNA damage repair processes.

Properties: The RNA exosome contains a catalytically inactive but evolutionarily conserved core complex of 9 subunits (Exo-9). This barrel-shaped Exo-9 is formed by a hexameric ring of RNase PH domain-containing subunits RRP41-RRP45, RRP46-RRP43 and MTR3-RRP42, and a peripheral cap consisting of S1 domain-containing components CSL4, RRP4 and RRP40 located on the top of the ring structure. Exo-9 has no exoribonuclease activity but facilitates the binding and presentation of RNA for ribonucleolysis and serves as a scaffold for the association with the catalytic subunits. Full ribonuclease activity is only achieved when DIS3 (RRP44) and RRP6 bind to the base of Exo-9 and to its cap-side, respectively.

Gene Ontology: 3'-5'-exoribonuclease activity (GO:0000175); endoribonuclease activity, producing 5'-phosphomonoesters (GO:0016891); RNA processing (GO:0006396); single-stranded RNA binding (GO:0003727); exosome (RNase complex) (GO:0000178); RNA catabolic process (GO:0006401); nucleus (GO:0005634); nucleolus (GO:0005730)

Components:
- magnesium(2+) (CHEBI:18420), 4 copies
- RRP43 (Exosome complex component RRP43, UniProt P25359), 1 copy
- RRP4 (Exosome complex component RRP4, UniProt P38792), 1 copy
- SKI6 (Exosome complex component SKI6, UniProt P46948), 1 copy
- MTR3 (Exosome complex component MTR3, UniProt P48240), 1 copy
- RRP46 (Exosome complex component RRP46, UniProt P53256), 1 copy
- CSL4 (Exosome complex component CSL4, UniProt P53859), 1 copy
- RRP45 (Exosome complex component RRP45, UniProt Q05636), 1 copy
- DIS3 (Exosome complex exonuclease DIS3, UniProt Q08162), 1 copy
- RRP40 (Exosome complex component RRP40, UniProt Q08285), 1 copy
- RRP6 (Exosome complex exonuclease RRP6, UniProt Q12149), 1 copy
- RRP42 (Exosome complex component RRP42, UniProt Q12277), 1 copy

Ligands: manganese(2+) (Mn2+, CHEBI:29035): can replace Mg2+ as cofactor
EC: 3.1.13, 3.1.26
PDB structures: 5C0X, 2wp8, 4IFD, 4OO1
Evidence: physical interaction evidence used in manual assertion (ECO:0000353); intact:EBI-16035001
References: PMID 23376952, PMID 19129231, PMID 17643380, PMID 10465791, PMID 9562621, PMID 26726035, PMID 23910895, PMID 23352926, PMID 17174896, PMID 27345150